Type: synthetic organic

Targets:
5-HT1A receptor [HTR1A] (agonist, full agonist; pKi 6.3; human; PMID 9395253)
5-HT1B receptor [HTR1B] (agonist, full agonist; pKi 6.3; human; PMID 9395253)
5-HT1D receptor [HTR1D] (agonist, full agonist; pKi 6.2; human; PMID 9395253)
5-ht1e receptor [HTR1E] (agonist, full agonist; pKi 5.8; human; PMID 9395253)
5-HT1F receptor [HTR1F] (agonist, full agonist, selective; pKi 8.2; human; PMID 9395253)
5-HT2A receptor [HTR2A] (agonist, full agonist; pKi 5.4; human; PMID 9395253)
5-HT2B receptor [HTR2B] (agonist, full agonist; pKi 5.8; human; PMID 9395253)
5-HT2C receptor [HTR2C] (agonist, full agonist; pKi 5.5; human; PMID 9395253)
5-HT7 receptor [HTR7] (agonist, full agonist; pKi 5.3; human; PMID 9395253)

Ligand: LY344864